1-Naphthoic Acid: biotransformation pathway (enviPath, EAWAG-BBD)

Substituted and non-substituted naphthoic acids are excreted by various bacteria, fungi, and algae as dextoxification/biotransformation products of methyl naphthalenes, phenanthrene and anthracene. In bacterial systems, naphthoic acids have been shown to accumulate in the spent medium when Pseudomonas putida CSV86 was grown in the presence of 1- and 2- methylnaphthalene ([http://www.ncbi.nlm.nih.gov/pubmed/8042906|Mahajan et al. 1994]). [http://www.ncbi.nlm.nih.gov/pubmed/7710320|Phale et al. (1995)] reported the pathway for metabolism of 1-naphthoic acid by a soil bacterium, Pseudomonas maltophilia (now Stenotrophomonas maltophilia) CSV89. The degradation of 1-naphthoic acid is initiated by double hydroxylation of the aromatic ring adjacent to the one bearing the carboxyl group, resulting in the formation of 1,2-dihydroxy-8-carboxynaphthalene. The resultant diol was oxidized via 2-hydroxy-3-carboxy benzalpyruvate, 3-formyl salicylate, 2-hydroxyisophthalate, salicylate and catechol to TCA cycle intermediates, thus serving as the sole source of carbon and energy.